Organism: Talaromyces wortmannii CBS 387.67
Core enzymes: HR-PKS

Genes, in cluster order
- twmA (QBC19709.1): thioesterase TwmA
- twmB (QBC19710.1): polyketide synthase TwmB
- twmC (QBC19711.1): hypothetical protein TwmC
- twmD (QBC19712.1): cytochrome P450 monooxygenase TwmD
- twmE (QBC19713.1): trans-acting enoylreductase TwmE
- twmF (QBC19708.1): major facilitator superfamily transporter TwmF

References: PMID 29343058, doi:10.1021/jacs.7b13350

The cluster makes wortmanamides (FunBGCs FBGC00268).